# putative colanic acid biosynthesis acetyltransferase WcaB
KEGG ortholog K03819
Symbol: wcaB
EC: 2.3.1.-

Pathways:
- Exopolysaccharide biosynthesis (map00543)

Genes in model organisms:
- Escherichia coli K-12 MG1655: wcaB

Cross-references:
- COG: COG1045

References:
- Wang C et al. Colanic acid biosynthesis in Escherichia coli is dependent on lipopolysaccharide structure and glucose availability. Microbiol Res 239:126527 (2020) PMID:32590169
